# Chalcone synthase (CHS, UniProt P13114)

Organism: Arabidopsis thaliana
EC: 2.3.1.74
Copies in the complex: 2

## Function
Chalcone synthase (CHS), located on the cytosolic side of the endoplasmic reticulum, catalyzes the fourth reaction in the flavonoid biosynthesis pathway whereby 4-coumaroyl-CoA is converted into naringenin chalcone. CHS is a homodimer.

## Reactions catalysed
Cinnamoyl-CoA + 3 Malonyl-CoA => Pinocembrin chalcone + 4 Coenzyme A + 3 Carbon dioxide
Caffeoyl-CoA + 3 Malonyl-CoA => Eriodictyol chalcone + 4 Coenzyme A + 3 Carbon dioxide
Feruloyl-CoA + 3 Malonyl-CoA => Homoeriodictyol chalcone + 4 Coenzyme A + 3 Carbon dioxide
Coumaroyl-CoA + 3 Malonyl-CoA => Chalconaringenin + 3 Coenzyme A + 4 Carbon dioxide
Coumaroyl-CoA + 3 Malonyl-CoA + NADPH + Hydrogen Ion => Isoliquiritigenin + 4 Coenzyme A + 3 Carbon dioxide + NADP + Water